PspF regulon
Desulfovibrio vulgaris str. Miyazaki F, RegPrecise 3

Biological process: Phage shock response
Effector: PspA regulatory protein
Regulator family: Fis
Regulator locus tag: DvMF_1798
Regulog: PspF - Desulfovibrionales
Regulator type: Transcription factor
Regulation mode: activator
Size: 3 genes in 1 operons
Method: comparative genomics reconstruction; positions are relative to the first gene's start codon

Regulated operons:
- pspA-pspB-pspC. Site: TTTGGTGATTTTCACCAGA at -171 (score 5.3). Genes: pspA (DvMF_1799): phage shock protein A; pspB (DvMF_1800): phage shock protein B; pspC (DvMF_1801): phage shock protein C.
